generation of amyloid b-peptide by ps1

Organism: Homo sapiens
Source: BioCarta (as imported by the Pathway Interaction Database) apppathway

Steps (the source gives no order; links and order are inferred where one step's product is used by another):

Step 1
gamma-secretase precursor => gamma-secretase precursor
Takes place in: endoplasmic reticulum
Where:
  gamma-secretase precursor = complex of Presenilin 1 (PSEN1)
Followed by: step 2

Step 2
Amyloid-beta precursor (APP) => amyloid-beta + P3
Takes place in: endoplasmic reticulum
Catalyst: gamma-secretase precursor | BACE (BACE1) | ADAM10

Participating genes (4): ADAM10, APP, BACE1, PSEN1